L-isoleucine biosynthesis in Renibacterium salmoninarum (strain ATCC 33209 / DSM 20767 / JCM 11484 / NBRC 15589 / NCIMB 2235)

Class: Amino-acid biosynthesis

Sub-pathway: L-isoleucine from 2-oxobutanoate
Step 2 of 4: Ketol-acid reductoisomerase (NADP(+)), gene ilvC (RSal33209_1045), UniProt A9WP08, EC 1.1.1.86
  (2R)-2,3-dihydroxy-3-methylbutanoate + NADP(+) = (2S)-2-acetolactate + NADPH + H(+) [RHEA:22068]
  (2R,3R)-2,3-dihydroxy-3-methylpentanoate + NADP(+) = (S)-2-ethyl-2-hydroxy-3-oxobutanoate + NADPH + H(+) [RHEA:13493]
  Cofactors: Mg(2+)
  Evidence for the pathway: by sequence model
Step 3 of 4: Dihydroxy-acid dehydratase, gene ilvD (RSal33209_1042), UniProt A9WP05, EC 4.2.1.9
  (2R)-2,3-dihydroxy-3-methylbutanoate => 3-methyl-2-oxobutanoate + H2O [RHEA:24809]
  (2R,3R)-2,3-dihydroxy-3-methylpentanoate => (S)-3-methyl-2-oxopentanoate + H2O [RHEA:27694]
  Cofactors: [2Fe-2S] cluster, Mg(2+)
  Function: Functions in the biosynthesis of branched-chain amino acids. Catalyzes the dehydration of (2R,3R)-2,3-dihydroxy-3-methylpentanoate (2,3-dihydroxy-3-methylvalerate) into 2-oxo-3-methylpentanoate (2-oxo-3-methylvalerate) and of (2R)-2,3-dihydroxy-3-methylbutanoate (2,3-dihydroxyisovalerate) into 2-oxo-3-methylbutanoate (2-oxoisovalerate), the penultimate precursor to L-isoleucine and L-valine, respectively.
  Evidence for the pathway: by sequence model
